pseudocumene
Rattus norvegicus, Comparative Toxicogenomics Database, MeSH C010313

Pseudocumene results in decreased expression of protein:
- Acaa2, Acadvl, Acat1, Acp5, Aldh3a1, Aldh3a2, Ap3m2, Apex1, Arpc1b, Ascl2, Atic, Atp1a1, Atp5f1a, Atp5pd, Atp6ap1, B3galt4, Bckdha, Camkk1, Capn1, Casp4, Ccs, Cd47, Cd82, Cdc25b, Cdk5rap3, Cgrrf1, Clec10a, Comt, Coq3, Crispld2, Cspg4, Csrp1, Ctf1, Cth, Ctsd, Ctsh, Ctsk, Dap, Ddit4, Deaf1, Dkk3, Dnase2, Ebp, Ech1, Eef2, Eef2k, Egln3, Eif2ak3, Eif2b5, Emp3, Eno1, Exoc2, Fbxl20, Fdft1, Fgf13, Fh, Fntb, Fut1, Fzd2, Gale, Gda, Gemin2, Gfer, Gjb5, Gls, Gpx4, Gstp1, Hbp1, Hdac3, Hdgf, Hdlbp, Hmbs, Hmgcr, Hnrnpd, Homer2, Hsd17b10, Idh1, Ifi27, Ifngr1, Igf2r, Igfbp6, Ip6k1, Ipo13, Klf5, Lonp1, Lrp2, Lyz2, Map2k5, Map3k1, Marf1, Mgat1, Mif, Mkln1, Mtarc2, Nme1, Nr1d1, Oat, Oplah, Pcyt2, Pgk1, Pkm, Pmpcb, Por, Prdx1, Prpf19, Psap, Psma3, Psmb6, Psmc3, Psmc5, Ptgr1, Rabac1, Rabggtb, Rbp1, Rgs12, Rpn2, Rps10, RT1-Da, Ryk, Scp2, Sdha, Sec11a, Slc25a1, Slc25a27, Slc37a4, Slc5a6, Slc6a8, Ssr4, Stxbp3, Tdg, Tep1, Tmpo, Tpi1, Txnip, Tyro3, Vamp3, Vcp, Vdac2, Vps33b, Zdhhc7 (PMID 17337753)

Pseudocumene results in increased expression of protein:
- Adamts1, Arc, Areg, Atf3, Btg2, Ccl2, Ccl20, Ccn1, Cd93, Cdkn1a, Cebpb, Cebpd, Cnn1, Cxcl1, Cxcl2, Dio2, Dlx5, Dusp1, Dusp5, Egr4, Enpep, Enpp2, Enpp3, Ereg, Fcgr2b, Fgl2, Fosl1, Gch1, Gja4, Gng11, Grem1, Hbegf, Homer1, Hs3st1, Hspb6, Il6, Jun, Junb, Kdr, Mafb, Mat2a, Mt1a, Myc, Myh11, Neu2, Nptx1, Nr4a1, Nr4a2, Nr4a3, Pcp4, Pim3, Plp1, Plvap, Ptgs2, Rgs2, Rgs5, Rhob, Serpine1, Siah2, Smim3, Sparcl1, Timp1, Xcl1, Zfp36 (PMID 17337753)
